Mouse Human Gba PMID:22659419
Organism: Mus musculus, Homo sapiens
Type: Gene Ontology causal activity model

Activities:
1. glucosylceramidase activity, enabled by Gba1 [mutant phenotype: PMID 22659419]
2. glucosylceramidase activity, enabled by GBA1 [mutant phenotype: PMID 22659419]
3. glucosylceramidase activity, enabled by Gba2 [mutant phenotype: PMID 22659419]
4. glucosylceramidase activity, enabled by GBA2 [mutant phenotype: PMID 22659419]
5. beta-glucosidase activity, enabled by Gba1 [mutant phenotype: PMID 22659419]
6. beta-glucosidase activity, enabled by Gba2 [mutant phenotype: PMID 22659419]
7. beta-glucosidase activity, enabled by GBA1 [mutant phenotype: PMID 22659419]
8. beta-glucosidase activity, enabled by GBA2 [mutant phenotype: PMID 22659419]
Other statements:
- GBA1
- GBA2
- Gba1
- Gba2
- beta-glucosidase activity
- glucosylceramidase activity

Gene products: GBA1, GBA2, Gba1, Gba2